A pathway in Mus musculus.

How the pathway is wired:
- Lipopolysaccharide binds Tlr4
- Tlr4 binds (Irak1, Traf6)
- (Irak1, Traf6) -> p65 (Rela) {P}
- ox-LDL binds Tlr2
- Tlr2 binds (Irak1, Traf6)
- ApoE -> PU.1 (Spi1)
- PU.1 (Spi1) drives transcription or translation of pri-miR-146a
- pri-miR-146a => pre-miR-146a [nucleus]
- pre-miR-146a [nucleus] => pre-miR-146a
- pre-miR-146a => Mir146
- Mir146 -| (Irak1, Traf6)
- (Nfkb2, p65 (Rela) {P}) => (p65 (Rela) {P}, Nfkb2)
- (p65 (Rela) {P}, Nfkb2) drives transcription or translation of cytokine genes [nucleus]
- (p65 (Rela) {P}, Nfkb2) drives transcription or translation of pri-miR-146a
- cytokine genes [nucleus] -> Monocyte and macrophage activation [nucleus]

Members (9): Nfkb2, Apoe, Rela, Mir146, Spi1, Irak1, Tlr4, Traf6, Tlr2

Compounds: Lipopolysaccharide, ox-LDL

Pathway name: ApoE and miR-146 in inflammation and atherosclerosis
Mus musculus pathway, WikiPathways WP3592
Classified as: disease pathway; monocyte; atherosclerosis; macrophage

Apolipoprotein E (ApoE) enhances purine-rich PU-box-binding protein 1 (PU.1)-dependent miR-146a transcription to suppress nuclear factor-κB (NF-κB)-driven monocyte and macrophage activation and thereby inflammation and atherosclerosis.

Environmental ligands of toll-like receptors (TLRs), including lipopolysaccharide (LPS) and oxidized low-density lipoprotein (oxLDL), caused by hyperlipidemia provoke inflammatory signaling in monocytes and macrophages resulting in NF-κB activation. Gene transcription from NF-κB activity results in the production of inflammatory mediators, including proatherogenic cytokines. It also results in the production of primary miR-146a (pri-miR-146a) that is subsequently processed into mature miR-146a that silences the expression of key TLR-adaptor molecules interleukin-1 receptor-associated kinase 1 (IRAK1) and TNF receptor-associated factor 6 (TRAF6). The production of miR-146a thereby serves as a regulatory feedback loop to suppress NF-κB activity and resolve inflammation. Findings from our study identified that cellular apoE expression contributes to amplify this regulatory feedback loop by increasing PU.1-dependent transcription of pri-miR-146a and thereby mature miR-146a production.

References:
- Li K et al. (2015) Apolipoprotein E enhances microRNA-146a in monocytes and macrophages to suppress nuclear factor-κB-driven inflammation and atherosclerosis. Circ Res. PMID 25904598